Organism: Clostridium kluyveri (strain ATCC 8527 / DSM 555 / NBRC 12016 / NCIMB 10680 / K1)

Member: S-adenosylmethionine:tRNA ribosyltransferase-isomerase, gene queA (CKL_3143), UniProt A5N205, EC 2.4.99.17
  7-aminomethyl-7-carbaguanosine(34) in tRNA + S-adenosyl-L-methionine = epoxyqueuosine(34) in tRNA + adenine + L-methionine + 2 H(+) [RHEA:32155]
  Location: Cytoplasm
  Evidence for the pathway: by sequence model
Member: Queuine tRNA-ribosyltransferase, gene tgt (CKL_3142), UniProt A5N204, EC 2.4.2.29
  7-aminomethyl-7-carbaguanine + guanosine(34) in tRNA = 7-aminomethyl-7-carbaguanosine(34) in tRNA + guanine [RHEA:24104]
  Cofactors: Zn(2+)
  Function: Catalyzes the base-exchange of a guanine (G) residue with the queuine precursor 7-aminomethyl-7-deazaguanine (PreQ1) at position 34 (anticodon wobble position) in tRNAs with GU(N) anticodons (tRNA-Asp, -Asn, -His and -Tyr). Catalysis occurs through a double-displacement mechanism. The nucleophile active site attacks the C1' of nucleotide 34 to detach the guanine base from the RNA, forming a covalent enzyme-RNA intermediate. The proton acceptor active site deprotonates the incoming PreQ1, allowing a nucleophilic attack on the C1' of the ribose to form the product. After dissociation, two additional enzymatic reactions on the tRNA convert PreQ1 to queuine (Q), resulting in the hypermodified nucleoside queuosine (7-(((4,5-cis-dihydroxy-2-cyclopenten-1-yl)amino)methyl)-7-deazaguanosine).
  Evidence for the pathway: by sequence model

Pathway: tRNA-queuosine biosynthesis (trna modification) in Clostridium kluyveri (strain ATCC 8527 / DSM 555 / NBRC 12016 / NCIMB 10680 / K1).
